Curated chemical-gene interactions, Comparative Toxicogenomics Database
Organism: Homo sapiens

The compound results in increased expression of:
- HMOX1 (PMID 19642688)

Compound: bergaptol (MeSH C080771)
